DESI2
Organism: Homo sapiens
Identifier: Q9BSY9
Protein name: Deubiquitinase DESI2

Regulation collected from pathway and interaction resources:
1. MYC (Myc proto-oncogene protein) activates DESI2 [SPIKE; PMID 17093053]
2. AR (Androgen receptor) regulates transcription of DESI2 [HTRIdb; PMID 20610535]

Intercellular roles and location: intracellular